Transport, Extracellular in Saccharomyces cerevisiae (part 2 of 2)
Subsystem of Herrgård2008_MetabolicNetwork_Yeast (BioModels MODEL0072364382), a genome-scale metabolic model of Saccharomyces cerevisiae. It holds 310 reactions.

160. L-isoleucine transport via proton symport
   H+ [extracellular] + L-Isoleucine [extracellular] <-> H+ [cytoplasm] + L-Isoleucine [cytoplasm]

161. Tryptophol transport (extracellular
   Indole-3-ethanol [cytoplasm] <-> Indole-3-ethanol [extracellular]

162. inositol transport in via proton symport
   H+ [extracellular] + myo-Inositol [extracellular] <-> H+ [cytoplasm] + myo-Inositol [cytoplasm]

163. inositol transport in via proton symport
   H+ [extracellular] + myo-Inositol [extracellular] <-> H+ [cytoplasm] + myo-Inositol [cytoplasm]

164. inosine transport in via proton symport
   H+ [extracellular] + Inosine [extracellular] <-> H+ [cytoplasm] + Inosine [cytoplasm]

165. potassium transport  via proton symport
   H+ [extracellular] + potassium [extracellular] <-> H+ [cytoplasm] + potassium [cytoplasm]

166. L-lactate transport via proton symport
   H+ [extracellular] + L-Lactate [extracellular] <-> H+ [cytoplasm] + L-Lactate [cytoplasm]
   Evidence: PMID 10198029

167. lanosterol transport
   Lanosterol [extracellular] <-> Lanosterol [cytoplasm]
   Evidence: PMID 12077145

168. lanosterol transport
   Lanosterol [extracellular] <-> Lanosterol [cytoplasm]
   Evidence: PMID 12077145

169. L-leucine transport via proton symport
   H+ [extracellular] + L-Leucine [extracellular] <-> H+ [cytoplasm] + L-Leucine [cytoplasm]

170. L-leucine transport via proton symport
   H+ [extracellular] + L-Leucine [extracellular] <-> H+ [cytoplasm] + L-Leucine [cytoplasm]

171. L-leucine transport via proton symport
   H+ [extracellular] + L-Leucine [extracellular] <-> H+ [cytoplasm] + L-Leucine [cytoplasm]

172. L-leucine transport via proton symport
   H+ [extracellular] + L-Leucine [extracellular] <-> H+ [cytoplasm] + L-Leucine [cytoplasm]

173. L-leucine transport via proton symport
   H+ [extracellular] + L-Leucine [extracellular] <-> H+ [cytoplasm] + L-Leucine [cytoplasm]

174. L-leucine transport via proton symport
   H+ [extracellular] + L-Leucine [extracellular] <-> H+ [cytoplasm] + L-Leucine [cytoplasm]

175. L-lysine transport via proton symport
   H+ [extracellular] + L-Lysine [extracellular] <-> H+ [cytoplasm] + L-Lysine [cytoplasm]

176. L-lysine transport via proton symport
   H+ [extracellular] + L-Lysine [extracellular] <-> H+ [cytoplasm] + L-Lysine [cytoplasm]

177. maltose transport in via proton symport
   H+ [extracellular] + Maltose [extracellular] <-> H+ [cytoplasm] + Maltose [cytoplasm]
   Evidence: PMID 7483839

178. maltose transport in via proton symport
   H+ [extracellular] + Maltose [extracellular] <-> H+ [cytoplasm] + Maltose [cytoplasm]
   Evidence: PMID 7483839

179. maltose transport in via proton symport
   H+ [extracellular] + Maltose [extracellular] <-> H+ [cytoplasm] + Maltose [cytoplasm]
   Evidence: PMID 7483839

180. maltose transport in via proton symport
   H+ [extracellular] + Maltose [extracellular] <-> H+ [cytoplasm] + Maltose [cytoplasm]
   Evidence: PMID 7483839

181. L-malate transport via proton symport
   H+ [extracellular] + L-Malate [extracellular] <-> H+ [cytoplasm] + L-Malate [cytoplasm]

182. alpha-ketoglutarate/malate transporter
   2-Oxoglutarate [cytoplasm] + L-Malate [extracellular] <-> L-Malate [cytoplasm] + 2-Oxoglutarate [extracellular]

183. 2-oxoglutarate transport via symport
   2-Oxoglutarate [extracellular] + H+ [extracellular] <-> 2-Oxoglutarate [cytoplasm] + H+ [cytoplasm]

184. D-mannose transport in via proton symport
   H+ [extracellular] + D-Mannose [extracellular] <-> H+ [cytoplasm] + D-Mannose [cytoplasm]

185. D-mannose transport in via proton symport
   H+ [extracellular] + D-Mannose [extracellular] <-> H+ [cytoplasm] + D-Mannose [cytoplasm]

186. D-mannose transport in via proton symport
   H+ [extracellular] + D-Mannose [extracellular] <-> H+ [cytoplasm] + D-Mannose [cytoplasm]

187. D-mannose transport in via proton symport
   H+ [extracellular] + D-Mannose [extracellular] <-> H+ [cytoplasm] + D-Mannose [cytoplasm]

188. D-mannose transport in via proton symport
   H+ [extracellular] + D-Mannose [extracellular] <-> H+ [cytoplasm] + D-Mannose [cytoplasm]

189. D-mannose transport in via proton symport
   H+ [extracellular] + D-Mannose [extracellular] <-> H+ [cytoplasm] + D-Mannose [cytoplasm]

190. D-mannose transport in via proton symport
   H+ [extracellular] + D-Mannose [extracellular] <-> H+ [cytoplasm] + D-Mannose [cytoplasm]

191. D-mannose transport in via proton symport
   H+ [extracellular] + D-Mannose [extracellular] <-> H+ [cytoplasm] + D-Mannose [cytoplasm]

192. D-mannose transport in via proton symport
   H+ [extracellular] + D-Mannose [extracellular] <-> H+ [cytoplasm] + D-Mannose [cytoplasm]

193. D-mannose transport in via proton symport
   H+ [extracellular] + D-Mannose [extracellular] <-> H+ [cytoplasm] + D-Mannose [cytoplasm]

194. D-mannose transport in via proton symport
   H+ [extracellular] + D-Mannose [extracellular] <-> H+ [cytoplasm] + D-Mannose [cytoplasm]

195. D-mannose transport in via proton symport
   H+ [extracellular] + D-Mannose [extracellular] <-> H+ [cytoplasm] + D-Mannose [cytoplasm]

196. D-mannose transport in via proton symport
   H+ [extracellular] + D-Mannose [extracellular] <-> H+ [cytoplasm] + D-Mannose [cytoplasm]

197. D-mannose transport in via proton symport
   H+ [extracellular] + D-Mannose [extracellular] <-> H+ [cytoplasm] + D-Mannose [cytoplasm]

198. D-mannose transport in via proton symport
   H+ [extracellular] + D-Mannose [extracellular] <-> H+ [cytoplasm] + D-Mannose [cytoplasm]

199. melibiose transport in via symport
   H+ [extracellular] + Melibiose [extracellular] <-> H+ [cytoplasm] + Melibiose [cytoplasm]

200. L-methionine transport via proton symport
   H+ [extracellular] + L-Methionine [extracellular] <-> H+ [cytoplasm] + L-Methionine [cytoplasm]

201. L-methionine transport via proton symport
   H+ [extracellular] + L-Methionine [extracellular] <-> H+ [cytoplasm] + L-Methionine [cytoplasm]

202. L-methionine transport via proton symport
   H+ [extracellular] + L-Methionine [extracellular] <-> H+ [cytoplasm] + L-Methionine [cytoplasm]

203. L-methionine transport via proton symport
   H+ [extracellular] + L-Methionine [extracellular] <-> H+ [cytoplasm] + L-Methionine [cytoplasm]

204. L-methionine transport via proton symport
   H+ [extracellular] + L-Methionine [extracellular] <-> H+ [cytoplasm] + L-Methionine [cytoplasm]

205. L-methionine transport via proton symport
   H+ [extracellular] + L-Methionine [extracellular] <-> H+ [cytoplasm] + L-Methionine [cytoplasm]

206. L-methionine transport via proton symport
   H+ [extracellular] + L-Methionine [extracellular] <-> H+ [cytoplasm] + L-Methionine [cytoplasm]

207. S-methylmethionine permease
   H+ [extracellular] + S-Methyl-L-methionine [extracellular] <-> H+ [cytoplasm] + S-Methyl-L-methionine [cytoplasm]

208. Nicotinic acid transport
   Nicotinate [extracellular] <-> Nicotinate [cytoplasm]
   Evidence: PMID 10869563

209. NADP transporter
   NADP+ [cytoplasm] <-> NADP+ [extracellular]

210. sodium proton antiporter (H:NA is 1:1)
   Sodium [cytoplasm] + H+ [extracellular] <-> H+ [cytoplasm] + Sodium [extracellular]

211. N,N-bisformyl-dityrosine transport (extracellular)
   N,N-bisformyl-dityrosine [cytoplasm] <-> N,N-bisformyl-dityrosine [extracellular]
   Evidence: PMID 12455697

212. ammonia transport
   Ammonium [extracellular] <-> Ammonium [cytoplasm]

213. ammonia transport (efflux, cytosol to extracellular)
   Ammonium [cytoplasm] <-> Ammonium [extracellular]
   Evidence: PMID 12966084

214. nmntp
   H+ [extracellular] + NMN [extracellular] <-> H+ [cytoplasm] + NMN [cytoplasm]

215. o2 transport (diffusion)
   O2 [extracellular] <-> O2 [cytoplasm]

216. Oxaloacetate transport
   Oxaloacetate [cytoplasm] <-> Oxaloacetate [extracellular]

217. Octadecanoate (n-C18:0) transport in via uniport
   octadecanoate (n-C18:0) [extracellular] <-> octadecanoate (n-C18:0) [cytoplasm]

218. Octadecenoate (n-C18:1) transport in via uniport
   octadecenoate (n-C18:1) [extracellular] <-> octadecenoate (n-C18:1) [cytoplasm]

219. Octadecynoate (n-C18:2) transport in via uniport
   octadecadienoate (n-C18:2) [extracellular] <-> octadecadienoate (n-C18:2) [cytoplasm]

220. orntithine transport in via proton symport
   H+ [extracellular] + Ornithine [extracellular] <-> H+ [cytoplasm] + Ornithine [cytoplasm]

221. orntithine transport in via proton symport
   H+ [extracellular] + Ornithine [extracellular] <-> H+ [cytoplasm] + Ornithine [cytoplasm]

222. Phenylacetaldehyde transport (extracellular)
   Phenylacetaldehyde [cytoplasm] <-> Phenylacetaldehyde [extracellular]

223. PAP uniport
   Adenosine 3',5'-bisphosphate [extracellular] <-> Adenosine 3',5'-bisphosphate [cytoplasm]

224. peptide transport in via proton symport
   H+ [extracellular] + peptide [extracellular] <-> H+ [cytoplasm] + peptide [cytoplasm]

225. Phenethyl acetate transport (extracellular)
   Phenethyl acetate [cytoplasm] <-> Phenethyl acetate [extracellular]
   Evidence: PMID 10653746

226. L-phenylalanine transport via proton symport
   H+ [extracellular] + L-Phenylalanine [extracellular] <-> H+ [cytoplasm] + L-Phenylalanine [cytoplasm]

227. L-phenylalanine transport via proton symport
   H+ [extracellular] + L-Phenylalanine [extracellular] <-> H+ [cytoplasm] + L-Phenylalanine [cytoplasm]

228. L-phenylalanine transport via proton symport
   H+ [extracellular] + L-Phenylalanine [extracellular] <-> H+ [cytoplasm] + L-Phenylalanine [cytoplasm]

229. L-phenylalanine transport via proton symport
   H+ [extracellular] + L-Phenylalanine [extracellular] <-> H+ [cytoplasm] + L-Phenylalanine [cytoplasm]

230. L-phenylalanine transport via proton symport
   H+ [extracellular] + L-Phenylalanine [extracellular] <-> H+ [cytoplasm] + L-Phenylalanine [cytoplasm]

231. phosphate transport via symport
   H+ [extracellular] + Phosphate [extracellular] <-> H+ [cytoplasm] + Phosphate [cytoplasm]

232. Pantothenate transport via proton symport
   H+ [extracellular] + (R)-Pantothenate [extracellular] <-> H+ [cytoplasm] + (R)-Pantothenate [cytoplasm]

233. L-proline transport via proton symport
   H+ [extracellular] + L-Proline [extracellular] <-> H+ [cytoplasm] + L-Proline [cytoplasm]

234. L-proline transport via proton symport
   H+ [extracellular] + L-Proline [extracellular] <-> H+ [cytoplasm] + L-Proline [cytoplasm]

235. pyridoxine symport
   H+ [extracellular] + Pyridoxine [extracellular] <-> H+ [cytoplasm] + Pyridoxine [cytoplasm]
   Evidence: PMID 12649274

236. riboflavin transport in via proton symport
   H+ [extracellular] + Riboflavin [extracellular] <-> H+ [cytoplasm] + Riboflavin [cytoplasm]

237. ribose transport in via proton symporter
   H+ [extracellular] + D-Ribose [extracellular] <-> H+ [cytoplasm] + D-Ribose [cytoplasm]

238. D-sorbitol transport via passive diffusion
   D-Sorbitol [extracellular] <-> D-Sorbitol [cytoplasm]

239. L-sorbitol transport via passive diffusion
   L-Sorbitol [extracellular] <-> L-Sorbitol [cytoplasm]

240. L-serine transport via proton symport
   H+ [extracellular] + L-Serine [extracellular] <-> H+ [cytoplasm] + L-Serine [cytoplasm]

241. L-serine transport via proton symport
   H+ [extracellular] + L-Serine [extracellular] <-> H+ [cytoplasm] + L-Serine [cytoplasm]

242. L-serine transport via proton symport
   H+ [extracellular] + L-Serine [extracellular] <-> H+ [cytoplasm] + L-Serine [cytoplasm]

243. L-serine transport via proton symport
   H+ [extracellular] + L-Serine [extracellular] <-> H+ [cytoplasm] + L-Serine [cytoplasm]

244. L-serine transport via proton symport
   H+ [extracellular] + L-Serine [extracellular] <-> H+ [cytoplasm] + L-Serine [cytoplasm]

245. sulfite transport (efflux, cytosol to extracellular)
   Sulfite [cytoplasm] <-> Sulfite [extracellular]
   Evidence: PMID 10870099

246. sulfate uniport
   Sulfate [extracellular] <-> Sulfate [cytoplasm]

247. sulfate uniport
   Sulfate [extracellular] <-> Sulfate [cytoplasm]

248. sulfate uniport
   Sulfate [extracellular] <-> Sulfate [cytoplasm]

249. spermine transport via proton antiport
   H+ [cytoplasm] + Spermine [extracellular] <-> Spermine [cytoplasm] + H+ [extracellular]
   Evidence: PMID 9920864

250. L-sorbose transport
   L-Sorbose [extracellular] <-> L-Sorbose [cytoplasm]

251. succinate transport via proton symport
   H+ [extracellular] + Succinate [extracellular] <-> H+ [cytoplasm] + Succinate [cytoplasm]

252. sucrose transport in via proton symport
   H+ [extracellular] + Sucrose [extracellular] <-> H+ [cytoplasm] + Sucrose [cytoplasm]

253. taurine transport
   Taurine [cytoplasm] <-> Taurine [extracellular]
   Evidence: PMID 8293962

254. thymidine transport in via proton symport
   H+ [extracellular] + Thymidine [extracellular] <-> H+ [cytoplasm] + Thymidine [cytoplasm]

255. Thiamine transport in via proton symport
   H+ [extracellular] + Thiamin [extracellular] <-> H+ [cytoplasm] + Thiamin [cytoplasm]

256. Thiamine transport in via proton symport
   H+ [extracellular] + Thiamin [extracellular] <-> H+ [cytoplasm] + Thiamin [cytoplasm]

257. Thiamine transport in via proton symport
   H+ [extracellular] + Thiamin [extracellular] <-> H+ [cytoplasm] + Thiamin [cytoplasm]

258. L-threonine transport via proton symport
   H+ [extracellular] + L-Threonine [extracellular] <-> H+ [cytoplasm] + L-Threonine [cytoplasm]

259. L-threonine transport via proton symport
   H+ [extracellular] + L-Threonine [extracellular] <-> H+ [cytoplasm] + L-Threonine [cytoplasm]

260. L-threonine transport via proton symport
   H+ [extracellular] + L-Threonine [extracellular] <-> H+ [cytoplasm] + L-Threonine [cytoplasm]

261. L-threonine transport via proton symport
   H+ [extracellular] + L-Threonine [extracellular] <-> H+ [cytoplasm] + L-Threonine [cytoplasm]

262. thymine transport via proton antiport
   Thymine [cytoplasm] + H+ [extracellular] <-> H+ [cytoplasm] + Thymine [extracellular]

263. trehalose transport in via proton symporter
   H+ [extracellular] + Trehalose [extracellular] <-> H+ [cytoplasm] + Trehalose [cytoplasm]

264. L-tryptophan transport via proton symport
   H+ [extracellular] + L-Tryptophan [extracellular] <-> H+ [cytoplasm] + L-Tryptophan [cytoplasm]
   Evidence: PMID 9573211

265. L-tryptophan transport via proton symport
   H+ [extracellular] + L-Tryptophan [extracellular] <-> H+ [cytoplasm] + L-Tryptophan [cytoplasm]
   Evidence: PMID 9573211

266. L-tryptophan transport via proton symport
   H+ [extracellular] + L-Tryptophan [extracellular] <-> H+ [cytoplasm] + L-Tryptophan [cytoplasm]
   Evidence: PMID 9573211

267. L-tryptophan transport via proton symport
   H+ [extracellular] + L-Tryptophan [extracellular] <-> H+ [cytoplasm] + L-Tryptophan [cytoplasm]
   Evidence: PMID 9573211

268. L-tryptophan transport via proton symport
   H+ [extracellular] + L-Tryptophan [extracellular] <-> H+ [cytoplasm] + L-Tryptophan [cytoplasm]
   Evidence: PMID 9573211

269. fatty acid transport
   tetradecanoate (n-C14:0) [extracellular] <-> tetradecanoate (n-C14:0) [cytoplasm]

270. L-tyrosine transport via proton symport
   H+ [extracellular] + L-Tyrosine [extracellular] <-> H+ [cytoplasm] + L-Tyrosine [cytoplasm]

271. L-tyrosine transport via proton symport
   H+ [extracellular] + L-Tyrosine [extracellular] <-> H+ [cytoplasm] + L-Tyrosine [cytoplasm]

272. L-tyrosine transport via proton symport
   H+ [extracellular] + L-Tyrosine [extracellular] <-> H+ [cytoplasm] + L-Tyrosine [cytoplasm]

273. L-tyrosine transport via proton symport
   H+ [extracellular] + L-Tyrosine [extracellular] <-> H+ [cytoplasm] + L-Tyrosine [cytoplasm]

274. L-tyrosine transport via proton symport
   H+ [extracellular] + L-Tyrosine [extracellular] <-> H+ [cytoplasm] + L-Tyrosine [cytoplasm]

275. L-tyrosine transport via proton symport
   H+ [extracellular] + L-Tyrosine [extracellular] <-> H+ [cytoplasm] + L-Tyrosine [cytoplasm]

276. uracil transport in via proton symport
   H+ [extracellular] + Uracil [extracellular] <-> H+ [cytoplasm] + Uracil [cytoplasm]

277. urea transport via proton symport (2 H+)
   2 H+ [extracellular] + Urea [extracellular] <-> 2 H+ [cytoplasm] + Urea [cytoplasm]

278. uridine transport in via proton symport
   H+ [extracellular] + Uridine [extracellular] <-> H+ [cytoplasm] + Uridine [cytoplasm]
   Evidence: PMID 10827169

279. L-valine transport via proton symport
   H+ [extracellular] + L-Valine [extracellular] <-> H+ [cytoplasm] + L-Valine [cytoplasm]

280. L-valine transport via proton symport
   H+ [extracellular] + L-Valine [extracellular] <-> H+ [cytoplasm] + L-Valine [cytoplasm]

281. L-valine transport via proton symport
   H+ [extracellular] + L-Valine [extracellular] <-> H+ [cytoplasm] + L-Valine [cytoplasm]

282. L-valine transport via proton symport
   H+ [extracellular] + L-Valine [extracellular] <-> H+ [cytoplasm] + L-Valine [cytoplasm]

283. L-valine transport via proton symport
   H+ [extracellular] + L-Valine [extracellular] <-> H+ [cytoplasm] + L-Valine [cytoplasm]

284. xanthine transport
   Xanthine [extracellular] <-> Xanthine [cytoplasm]

285. xanthosine transport in via proton symport
   H+ [extracellular] + Xanthosine [extracellular] <-> H+ [cytoplasm] + Xanthosine [cytoplasm]

286. Xylitol transport via passive diffusion
   Xylitol [extracellular] <-> Xylitol [cytoplasm]

287. D-xylose transport
   D-Xylose [extracellular] <-> D-Xylose [cytoplasm]

288. zymosterol transport
   zymosterol [extracellular] <-> zymosterol [cytoplasm]
   Evidence: PMID 12077145

289. zymosterol transport
   zymosterol [extracellular] <-> zymosterol [cytoplasm]
   Evidence: PMID 12077145

290. ATPase, cytosolic, EC 3.6.3.6
   ATP [cytoplasm] + H2O [cytoplasm] <-> ADP [cytoplasm] + Phosphate [cytoplasm] + H+ [extracellular]

291. H2O transport via diffusion
   H2O [extracellular] <-> H2O [cytoplasm]
   Evidence: PMID 9765289

292. ammonia transport
   Ammonium [extracellular] <-> Ammonium [cytoplasm]

293. ammonia transport
   Ammonium [extracellular] <-> Ammonium [cytoplasm]

294. phosphate transport via symport
   H+ [extracellular] + Phosphate [extracellular] <-> H+ [cytoplasm] + Phosphate [cytoplasm]

295. phosphate transport via symport
   H+ [extracellular] + Phosphate [extracellular] <-> H+ [cytoplasm] + Phosphate [cytoplasm]

296. phosphate transport via symport
   H+ [extracellular] + Phosphate [extracellular] <-> H+ [cytoplasm] + Phosphate [cytoplasm]

297. phosphate transport via symport
   H+ [extracellular] + Phosphate [extracellular] <-> H+ [cytoplasm] + Phosphate [cytoplasm]

298. glycerol transport via channel
   Glycerol [cytoplasm] <-> Glycerol [extracellular]

299. glycerol transport via symport
   Glycerol [extracellular] + H+ [extracellular] <-> Glycerol [cytoplasm] + H+ [cytoplasm]
   Evidence: PMID 15813700

300. putrescine transport in via proton antiport
   H+ [cytoplasm] + Putrescine [extracellular] <-> Putrescine [cytoplasm] + H+ [extracellular]
   Evidence: PMID 11171066

301. putrescine excretion (cytosol to extracellular)
   Putrescine [cytoplasm] <-> Putrescine [extracellular]
   Evidence: PMID 15668236

302. putrescine transport in via proton antiport
   H+ [cytoplasm] + Putrescine [extracellular] <-> Putrescine [cytoplasm] + H+ [extracellular]
   Evidence: PMID 11171066

303. Pyruvate exchange, diffusion
   Pyruvate [cytoplasm] <-> Pyruvate [extracellular]

304. pyruvate transport in via proton symport
   H+ [extracellular] + Pyruvate [extracellular] <-> H+ [cytoplasm] + Pyruvate [cytoplasm]

305. spermidine transport in via proton antiport
   H+ [cytoplasm] + Spermidine [extracellular] <-> Spermidine [cytoplasm] + H+ [extracellular]
   Evidence: PMID 17218313

306. spermidine excretion (cytosol to extracellular)
   Spermidine [cytoplasm] <-> Spermidine [extracellular]
   Evidence: PMID 15668236

307. spermidine transport in via proton antiport
   H+ [cytoplasm] + Spermidine [extracellular] <-> Spermidine [cytoplasm] + H+ [extracellular]
   Evidence: PMID 17218313

308. spermidine transport in via proton antiport
   H+ [cytoplasm] + Spermidine [extracellular] <-> Spermidine [cytoplasm] + H+ [extracellular]
   Evidence: PMID 17218313

309. spermidine transport in via proton antiport
   H+ [cytoplasm] + Spermidine [extracellular] <-> Spermidine [cytoplasm] + H+ [extracellular]
   Evidence: PMID 17218313

310. spermidine transport in via proton antiport
   H+ [cytoplasm] + Spermidine [extracellular] <-> Spermidine [cytoplasm] + H+ [extracellular]
   Evidence: PMID 17218313